Relations of Homo sapiens PHKB in Comparative Toxicogenomics Database, through Pathway Commons
Gene-to-gene relations here were derived automatically, often by joining two papers through a shared chemical. They need not mean that one gene acts on the other.

PHKB has its state changed by AQP7 [PMID 11972053, 32406909]; AQP9 [PMID 11972053, 19341753, 32406909]; AS3MT [PMID 28537708, 32406909]; CTSL [PMID 23968587, 32406909]; GSTO1 [PMID 16930657, 32406909]; PNP [PMID 12928150, 19248796, 32406909]; SLCO1B1 [PMID 16479312, 32406909].
PHKB is affected by 4,4'-sulfonyldiphenol [PMID 31121516]; CGP 52608 [PMID 28238834]; N(alpha)-methyl-L-tryptophan [PMID 31054353]; N-Acetyl-S-(1,2-dichlorovinyl)-cysteine [PMID 16844155]; aflatoxin B1 [PMID 27153756]; antimycin A [PMID 33512557]; aristolochic acid A [PMID 33212167]; arsenite(3-) [PMID 32406909]; benzo[a]pyrene [PMID 30157460]; bisphenol F [PMID 31121516]; bortezomib [PMID 20977926]; butanal [PMID 26079696]; cadmium atom [PMID 35301059]; caffeine [PMID 35688186]; copper(II) sulfate [PMID 19549813]; cyclosporin A [PMID 27989131]; doxorubicin [PMID 29803840]; formaldehyde [PMID 23649840]; ivermectin [PMID 32959892]; lead(0) [PMID 28903495]; methylmercury chloride [PMID 28001369]; nickel atom [PMID 25583101]; paracetamol [PMID 21420995, 29067470]; phenobarbital [PMID 19159669]; picoxystrobin [PMID 33512557].
PHKB is affected by potassium chromate [PMID 22714537]; quercetin [PMID 21632981]; rotenone [PMID 33512557]; sunitinib [PMID 31533062]; tebufenpyrad [PMID 33512557]; tert-butyl hydroperoxide [PMID 15336504]; thimerosal [PMID 27188386]; valproic acid [PMID 19101580, 23179753, 25979313, 27188386]; vorinostat [PMID 27188386].
PHKB is in a complex with G3BP1; RORA.